Ortholog: serine-aspartate repeat-containing protein C/D/E
KEGG ortholog K14194
Symbol: sdrC_D_E

Pathways
Staphylococcus aureus infection (map05150)

References
Corrigan RM et al. Surface proteins that promote adherence of Staphylococcus aureus to human desquamated nasal epithelial cells. BMC Microbiol 9:22 (2009) doi:10.1186/1471-2180-9-22
Josefsson E et al. Three new members of the serine-aspartate repeat protein multigene family of Staphylococcus aureus. Microbiology 144 ( Pt 12):3387-95 (1998) PMID:9884231
